4-toluenesulfonyl fluoride
Mus musculus, Comparative Toxicogenomics Database, MeSH C003614

4-toluenesulfonyl fluoride results in decreased activity of protein:
- Pnpla6 (PMID 20188121)
